Possible Homo sapiens genes, matched automatically to the figure's text: TRPA1

Caption: GENSOR units. (A) The general GENSOR unit concept includes four components: (i) signal, (ii) signal transduction (shown in blue), (iii) a genetic switch (shown in yellow), and (iv) the response (shown in green). The concept can be applied to any regulator that produces a genetic switch. (B) The BetI GENSOR unit. This is an example of a GENSOR unit based on a bacterial TF; color coding for components is as depicted for panel (A). Signal transduction involves transport of choline through the membrane, a genetic switch causes the repression of two transcription units, betT and betIBA, and the response involves the transformation of choline into glycine betaine. From the higher perspective provided, it is possible to infer that mechanistically in presence of choline, BetI will cease to repress the necessary enzymes for its transport and transformation into glycine betaine. Physiologically, BetI negatively regulates the expression of genes involved in the response to osmotic stress in the absence of choline. The presence of choline induces the expression of the genes required for transport and conversion of choline to glycine betaine, an osmoprotectant. (C) Pathways involved in production of L-tryptophan from D-erythrose-4P. The 3-dehydroquinate biosynthesis I pathway is shown in red; the chorismate biosynthesis from 3-dehydroquinate pathway is shown in purple; the L-tryptophan biosynthesis pathway is shown in orange. Enzymes that catalyze reactions are shown beside the reactions. Enzymes regulated by TrpR are shown in green. (D) In the TrpR GENSOR unit, the three reactions catalyzed by AroB, AroD, and AroE are summarized in one secondary reaction without indication of the involved enzymes or intermediate metabolites. Another secondary reaction includes reactions catalyzed by AroA and AroC.
Paper: Genome-Wide Mapping of Transcriptional Regulation and Metabolism Describes Information-Processing Units in Escherichia coli. Daniela Ledezma-Tejeida, et al. Front Microbiol. 2017;8:1466. PMC5540944, F1
Pathway figure: GENSOR units
